skullcapflavone II
Homo sapiens, Comparative Toxicogenomics Database, MeSH C047405

Skullcapflavone II binds to protein:
- CASP3, MAPK14 (PMID 32913905)

Effects on cell and tissue processes:
- skullcapflavone II inhibits the reaction [Rotenone results in increased neuron death in response to oxidative stress], in Cell Line, Tumor (PMID 32913905)
- skullcapflavone II inhibits the reaction [Rotenone results in increased neuron intrinsic apoptotic signaling pathway in response to oxidative stress], in Cell Line, Tumor (PMID 32913905)
- skullcapflavone II inhibits the reaction [[Rotenone results in increased positive regulation of reactive oxygen species biosynthetic process] which results in increased abundance of Reactive Oxygen Species], in Cell Line, Tumor (PMID 32913905)
- skullcapflavone II affects the reaction [Rotenone affects regulation of neuron projection development], in Cell Line, Tumor, Neurites (PMID 32913905)
